MNXR130405: dTDP-4-dehydrorhamnose reductase

Reaction: NADH (MNXM10) + dTDP-4-dehydro-beta-L-rhamnose (MNXM1104310) + H(+) (MNXM1) = dTDP-beta-L-rhamnose (MNXM1106112) + NAD(+) (MNXM8)
Mass and charge balanced.
Compounds:
- NADH (MNXM10; chebi:57945), C21H27N7O14P2, charge -2, SMILES NC(=O)C1=CN([C@@H]2O[C@H](COP(=O)([O-])OP(=O)([O-])OC[C@H]3O[C@@H](N4C=NC5=C4N=CN=C5N)[C@H](O)[C@@H]3O)[C@@H](O)[C@H]2O)C=CC1
- dTDP-4-dehydro-beta-L-rhamnose (MNXM1104310; chebi:62830), C16H22N2O15P2, charge -2, SMILES CC1=CN([C@H]2C[C@H](O)[C@@H](COP(=O)([O-])OP(=O)([O-])O[C@H]3O[C@@H](C)C(=O)[C@@H](O)[C@H]3O)O2)C(=O)NC1=O
- H(+) (MNXM1; mnx:PROTON), H, charge 1, SMILES [H+]
- dTDP-beta-L-rhamnose (MNXM1106112; chebi:57510), C16H24N2O15P2, charge -2, SMILES CC1=CN([C@H]2C[C@H](O)[C@@H](COP(=O)([O-])OP(=O)([O-])O[C@H]3O[C@@H](C)[C@H](O)[C@@H](O)[C@H]3O)O2)C(=O)NC1=O
- NAD(+) (MNXM8; chebi:57540), C21H26N7O14P2, charge -1, SMILES NC(=O)C1=CC=C[N+]([C@@H]2O[C@H](COP(=O)([O-])OP(=O)([O-])OC[C@H]3O[C@@H](N4C=NC5=C4N=CN=C5N)[C@H](O)[C@@H]3O)[C@@H](O)[C@H]2O)=C1
EC numbers: 1.1.1.133 (dTDP-4-dehydrorhamnose reductase)

The same reaction in each source database:
- SABIO-RK 11311: NADH + H+ + dTDP-4-dehydro-beta-L-rhamnose = NAD+ + dTDP-L-rhamnose
